MNXR101502: Mannosyl-oligosaccharide glucosidase (g3m8masn)

Reaction: D-glucose (MNXM1364061) + (alpha-D-Glucosyl)2-(alpha-D-mannosyl)8-beta-D-mannosyl-diacetylchitobiosyl-L-asparagine (protein) (MNXM6531) = (alpha-D-Glucosyl)3-(alpha-D-mannosyl)8-beta-D-mannosyl-diacetylchitobiosyl-L-asparagine (protein) (MNXM6013) + H2O (WATER)
Not balanced or not checked.
Compounds:
- D-glucose (MNXM1364061; chebi:4167), C6H12O6, charge 0, SMILES OC[C@H]1OC(O)[C@H](O)[C@@H](O)[C@@H]1O
- (alpha-D-Glucosyl)2-(alpha-D-mannosyl)8-beta-D-mannosyl-diacetylchitobiosyl-L-asparagine (protein) (MNXM6531; biggM:g2m8masn)
- (alpha-D-Glucosyl)3-(alpha-D-mannosyl)8-beta-D-mannosyl-diacetylchitobiosyl-L-asparagine (protein) (MNXM6013; biggM:g3m8masn)
- H2O (WATER; mnx:WATER), H2O, charge 0, SMILES [H]O[H]

The same reaction in each source database:
- BiGG MG1_c (Mannosyl-oligosaccharide glucosidase (g3m8masn)): D-Glucose + (alpha-D-Glucosyl)2-(alpha-D-mannosyl)8-beta-D-mannosyl-diacetylchitobiosyl-L-asparagine (protein) = H2O H2O + (alpha-D-Glucosyl)3-(alpha-D-mannosyl)8-beta-D-mannosyl-diacetylchitobiosyl-L-asparagine (protein)
- BiGG MG1er (Mannosyl-oligosaccharide glucosidase, endoplasmic reticulum): (alpha-D-Glucosyl)2-(alpha-D-mannosyl)8-beta-D-mannosyl-diacetylchitobiosyl-L-asparagine (protein) + D-Glucose = H2O H2O + (alpha-D-Glucosyl)3-(alpha-D-mannosyl)8-beta-D-mannosyl-diacetylchitobiosyl-L-asparagine (protein)
